Pathway: UDP-N-acetyl-alpha-D-glucosamine biosynthesis
Organism: Rippkaea orientalis (strain PCC 8801 / RF-1) (Cyanothece sp. (strain PCC 8801))

Class: Nucleotide-sugar biosynthesis

Sub-pathway: N-acetyl-alpha-D-glucosamine 1-phosphate from alpha-D-glucosamine 6-phosphate (route II)
Step 2 of 2: Bifunctional protein GlmU, gene glmU (PCC8801_4359), UniProt B7JVE8, EC 2.7.7.23, 2.3.1.157
  alpha-D-glucosamine 1-phosphate + acetyl-CoA = N-acetyl-alpha-D-glucosamine 1-phosphate + CoA + H(+) [RHEA:13725]
  N-acetyl-alpha-D-glucosamine 1-phosphate + UTP + H(+) = UDP-N-acetyl-alpha-D-glucosamine + diphosphate [RHEA:13509]
  Cofactors: Mg(2+)
  Location: Cytoplasm
  Function: Catalyzes the last two sequential reactions in the de novo biosynthetic pathway for UDP-N-acetylglucosamine (UDP-GlcNAc). The C-terminal domain catalyzes the transfer of acetyl group from acetyl coenzyme A to glucosamine-1-phosphate (GlcN-1-P) to produce N-acetylglucosamine-1-phosphate (GlcNAc-1-P), which is converted into UDP-GlcNAc by the transfer of uridine 5-monophosphate (from uridine 5-triphosphate), a reaction catalyzed by the N-terminal domain.
  Evidence for the pathway: by sequence model

Sub-pathway: UDP-N-acetyl-alpha-D-glucosamine from N-acetyl-alpha-D-glucosamine 1-phosphate
Step 1 of 1: Bifunctional protein GlmU, gene glmU (PCC8801_4359), UniProt B7JVE8, EC 2.7.7.23, 2.3.1.157
  alpha-D-glucosamine 1-phosphate + acetyl-CoA = N-acetyl-alpha-D-glucosamine 1-phosphate + CoA + H(+) [RHEA:13725]
  N-acetyl-alpha-D-glucosamine 1-phosphate + UTP + H(+) = UDP-N-acetyl-alpha-D-glucosamine + diphosphate [RHEA:13509]
  Cofactors: Mg(2+)
  Location: Cytoplasm
  Evidence for the pathway: by sequence model
